E3 ubiquitin ligase: Marchf4 (membrane associated ring-CH-type finger 4)
Species: Mus musculus
Database: UbiBrowser, known E3 ligase substrates
Description: E3 family: RING

Substrates (1):
- Cd4 (CD4 antigen): PMID 22199232
